Negative regulation of glycolysis 1 (Mouse)
Organism: Mus musculus
Type: Gene Ontology causal activity model
Sourced from:gomodel:R-HSA-9634600

Steps, upstream to downstream:
1. cAMP-dependent protein kinase activity, enabled by Prkaca [direct assay: PMID 23292513]
   part of: negative regulation of glycolytic process [PMID 23292513]
   directly positively regulates (+) step 2 (Pfkfb1 fructose-2,6-bisphosphate 2-phosphatase activity) [direct assay: PMID 23292513]
2. fructose-2,6-bisphosphate 2-phosphatase activity, enabled by Pfkfb1 [sequence orthology: PMID 1339450]
   input: beta-D-fructofuranose 2,6-bisphosphate [PMID 1339450]
   part of: negative regulation of glycolytic process [PMID 15331593]
   directly negatively regulates (-) step 3 (Pfkl 6-phosphofructokinase activity) [sequence orthology: PMID 6451625]
3. 6-phosphofructokinase activity, enabled by Pfkl [direct assay: PMID 6450202]
   part of: glycolytic process [PMID 8172601]
   small-molecule activator (+): beta-D-fructofuranose 2,6-bisphosphate [PMID 6451625]
4. negative regulation of glycolytic process
   occurs in: liver
   negatively regulates (-) step 5 (glycolytic process)
5. glycolytic process
   occurs in: liver

Gene products: Pfkfb1, Pfkl, Prkaca